Target: FBXL2
Organism: Homo sapiens
Identifier: Q9UKC9
Protein name: F-box/LRR-repeat protein 2

Regulation collected from pathway and interaction resources:
1. FBXO3 (F-box only protein 3) inhibits FBXL2 [BioGRID, InnateDB, SIGNOR; PMID 27010866, 24123678, 25721664]
2. GSK3B (Glycogen synthase kinase-3 beta) acts on FBXL2 [PhosphoSite; PMID 23542741, 27010866]
3. CUL1+RBX1+SKP1 complex inhibits FBXL2 [SIGNOR; PMID 25721664]
4. AR (Androgen receptor) regulates transcription of FBXL2 [HTRIdb; PMID 20610535]
5. Phosphorylation at Thr404 by GSK3B [PhosphoSite]
6. Binding partners, no direction known: COL7A1 [HPRD, SPIKE; PMID 16169070]; SKP1 [BioGRID, HINT, HPRD, HuRI, IntAct, Lit-BM-17, SPIKE; PMID 10508920, 10531037, 19159283, 26790640, 31209342, 33961781, 32296183, 22399757, 23604317, 27705803, 16189514]

Intercellular roles and location: intracellular